Grina (MGI:MGI:1913418)
Organism: Mus musculus
Type: Gene Ontology causal activity model

Annotated activities:
- Grina acts causally upstream of or within negative regulation of endoplasmic reticulum stress-induced intrinsic apoptotic signaling pathway [PMID 22240901]
- Grina acts causally upstream of or within endoplasmic reticulum calcium ion homeostasis [PMID 22240901]
- Grina has transmembrane transporter binding [PMID 22240901]
Other statements:
- Grina (located in Golgi apparatus) [PMID 22240901]
- Grina (located in endoplasmic reticulum) [PMID 22240901]